Functional roles, each with the reactions it catalyses.

tRNA pseudouridine synthase A (EC 4.2.1.70)
  Uracil + ribose-5-phosphate <=> H2O + Pseudouridine 5'-phosphate (rxn00776)
tRNA (5-methylaminomethyl-2-thiouridylate)-methyltransferase (EC 2.1.1.61)
  (nothing) <=> RNA transcription (rxn13784)
tRNA (Guanine37-N1) -methyltransferase (EC 2.1.1.31)
  (nothing) <=> RNA transcription (rxn13784)

The SEED subsystem above is tRNA modification yeast mitochondrial.
Class: RNA Metabolism > RNA processing and modification